Text mining of the figure suggests these Homo sapiens genes: TRPV4, AQP4, AVP

Caption: The proposed pathways of how cAMP and Ca2+ interact and result in increased AQP4 expression via Gs and Gq/11 in the pathology of HE during ALF. In the first pathway (red arrows), Gs binds to ACT and consequently activates AC, which produces cAMP as a secondary messenger. Subsequently, cAMP activates PKA. The activated cAMP-PKA signaling pathway may increase the intake of Ca2+ through TRPV-4 as the second pathway (amber arrows). The Ca2+ intake activates AC and results in the production of more cAMP. Afterward, PKA engages in numerous reactions, including the activation of AQP4 expression. In the third pathway (blue arrows), Gq/11 binds to AVP and consequently activates phospholipase Cβ (PLCβ), which hydrolyzes the membrane phospholipid phosphatidylinositol (4,5)-bisphosphate (PIP2) into two secondary messengers, inositol 1,4,5-triphosphate (IP3) and diacylglycerol (DAG). IP3 binds to IP3 receptor on the ER, inducing Ca2+ release. The released Ca2+ activates AC, thereby causing AQP4 upregulation. (For interpretation of the references to color in this figure legend, the reader is referred to the Web version of this article.)
Paper: Comprehensive gene expression profiling of human astrocytes treated with a hepatic encephalopathy-inducible factor, alpha 1-antichymotripsin. Kenji Kawaguchi, et al. Biochem Biophys Rep. 2020 Dec;24:100855. PMC7704407, F4
Pathway figure: Proposed pathways of how cAMP and Ca2+ interact and result in increased AQP4 expression via Gs and Gq/11 in the pathology of HE during ALF
